SCLT1: innate immunity interactions
Curated in InnateDB. Organism: Homo sapiens.

- IKBKG interacts with SCLT1 (physical association). protein array, PMID 20098747